S100A8
Organism: Homo sapiens
Protein name: Protein S100-A8

Receptors in cell-cell communication lists:
1. TLR4 (Toll-like receptor 4): listed by CellTalkDB, ConnectomeDB2025, EMBRACE (via LIANA), ICELLNET v2, LIANA consensus, LRdb, NicheNet v2, OmniPath ligrecextra, Ramilowski 2015, connectomeDB2020, iTALK; Innate immune: TLR; secreted ligand; literature supported; inhibition; PMID 17767165, 26329314, 28137827
2. AGER (Advanced glycation end product-specific receptor): listed by CellTalkDB, Cellinker (via LIANA), ConnectomeDB2025, LIANA consensus, NicheNet v2; inferred from the human pair; PMID 28504650
3. CD36 (Platelet glycoprotein 4): listed by CellTalkDB, ConnectomeDB2025, LIANA consensus, NicheNet v2; PMID 31794767, 11141076
4. CD68 (Macrosialin): listed by CellTalkDB, ConnectomeDB2025, LIANA consensus, NicheNet v2; inferred from the human pair; PMID 27312849
5. CD69 (Early activation antigen CD69): listed by CellTalkDB, ConnectomeDB2025, LIANA consensus, NicheNet v2; PMID 26296369
6. ITGB2 (Integrin beta-2): listed by CellTalkDB, LIANA consensus, NicheNet v2; PMID 9570563
7. ALCAM (CD166 antigen): listed by ConnectomeDB2025; PMID 27151304
8. LY96 (Lymphocyte antigen 96): listed by ConnectomeDB2025; PMID 17767165
9. MCAM (Cell surface glycoprotein MUC18): listed by ConnectomeDB2025; PMID 27151304
10. NPTN (Neuroplastin): listed by ConnectomeDB2025; PMID 27388991
11. TLR2 (Toll-like receptor 2): listed by ConnectomeDB2025; PMID 26329314